MNXR197903: Geissoschizine:NADP+ 4,21-oxidoreductase

Reaction: 4,21-Dehydrogeissoschizine (MNXM1368749) + NADPH (MNXM738702) = NADP(+) (MNXM5) + Geissoschizine (MNXM733706)
Mass and charge balanced.
Compounds:
- 4,21-Dehydrogeissoschizine (MNXM1368749; seedM:cpd02308), C21H23N2O3, charge 1, SMILES C/C=C1/C=[N+]2CCC3=C(NC4=CC=CC=C43)[C@@H]2C[C@@H]1C(C=O)C(=O)OC
- NADPH (MNXM738702; chebi:57783), C21H26N7O17P3, charge -4, SMILES NC(=O)C1=CN([C@@H]2O[C@H](COP(=O)([O-])OP(=O)([O-])OC[C@H]3O[C@@H](N4C=NC5=C4N=CN=C5N)[C@H](OP(=O)([O-])[O-])[C@@H]3O)[C@@H](O)[C@H]2O)C=CC1
- NADP(+) (MNXM5; chebi:58349), C21H25N7O17P3, charge -3, SMILES NC(=O)C1=CC=C[N+]([C@@H]2O[C@H](COP(=O)([O-])OP(=O)([O-])OC[C@H]3O[C@@H](N4C=NC5=C4N=CN=C5N)[C@H](OP(=O)([O-])[O-])[C@@H]3O)[C@@H](O)[C@H]2O)=C1
- Geissoschizine (MNXM733706; keggC:C02151), C21H24N2O3, charge 0, SMILES C/C=C1/CN2CCC3=C(NC4=CC=CC=C43)[C@@H]2C[C@@H]1C(C=O)C(=O)OC
EC numbers: 1.3.1.36 (geissoschizine dehydrogenase)

The same reaction in each source database:
- ModelSEED rxn02722 (Geissoschizine:NADP+ 4,21-oxidoreductase; R03860; geissoschizine dehydrogenase; geissoschizine:NADP+ 4,21-oxidoreductase): NADP + Geissoschizine = NADPH + 4,21-Dehydrogeissoschizine
